N-methyl-L-glutamate:acceptor oxidoreductase (demethylating)
KEGG reaction R00609

[Equation]
N-Methyl-L-glutamate + Acceptor + H2O <=> L-Glutamate + Formaldehyde + Reduced acceptor

[Compounds]
- H2O (C00001, H2O)
- L-Glutamate (C00025, C5H9NO4)
- Acceptor (C00028)
- Reduced acceptor (C00030)
- Formaldehyde (C00067, CH2O)
- N-Methyl-L-glutamate (C01046, C6H11NO4)

[Substrate-product pairs]
- L-Glutamate / N-Methyl-L-glutamate (RC00190)
- Formaldehyde / N-Methyl-L-glutamate (RC00557)

[Pathways]
- Methane metabolism (map00680)
- Metabolic pathways (map01100)
- Microbial metabolism in diverse environments (map01120)

[Enzymes]
- methylglutamate dehydrogenase (EC 1.5.99.5)

[Orthologs]
- methylglutamate dehydrogenase subunit A (mgdA, K22084)
- methylglutamate dehydrogenase subunit B (mgdB, K22085)
- methylglutamate dehydrogenase subunit C (mgdC, K22086)
- methylglutamate dehydrogenase subunit D (mgdD, K22087)

[Cross-references]
- RHEA: 22575
